# flagellar protein FlhE
KEGG ortholog K03516
Symbol: flhE

Pathways:
  Flagellar assembly (map02040)

Functional classification:
  KEGG Orthology (KO) > Brite Hierarchies > Protein families: signaling and cellular processes > Bacterial motility proteins
  Bacterial motility proteins > Flagellar system > Flagellar assembly proteins > Type-III secretion

Genes in model organisms:
  Escherichia coli K-12 MG1655: flhE

References:
  Minamino T et al. Molecular characterization of the Salmonella typhimurium flhB operon and its protein products. J Bacteriol 176:7630-7 (1994) PMID:8002587
